CAPN11: pathway-derived functional interactions
Reactome functional interaction network. Organism: Homo sapiens.

CAPN11 acts on [catalysis] HTT.